Pathway: glycolysis
Organism: Geobacter sulfurreducens (strain ATCC 51573 / DSM 12127 / PCA)

Class: Carbohydrate degradation

Sub-pathway: D-glyceraldehyde 3-phosphate and glycerone phosphate from D-glucose
Step 2 of 4: Glucose-6-phosphate isomerase, gene pgi (GSU1311), UniProt Q74DK5, EC 5.3.1.9
  alpha-D-glucose 6-phosphate = beta-D-fructose 6-phosphate [RHEA:11816]
  Location: Cytoplasm
  Evidence for the pathway: by sequence model

Sub-pathway: pyruvate from D-glyceraldehyde 3-phosphate
Step 3 of 5: Probable 2,3-bisphosphoglycerate-independent phosphoglycerate mutase, gene apgM (GSU1818), UniProt Q74C57, EC 5.4.2.12
  (2R)-2-phosphoglycerate = (2R)-3-phosphoglycerate [RHEA:15901]
  Evidence for the pathway: by sequence model
Step 3 of 5: 2,3-bisphosphoglycerate-dependent phosphoglycerate mutase, gene gpmA (GSU1612), UniProt Q74CR0, EC 5.4.2.11
  (2R)-2-phosphoglycerate = (2R)-3-phosphoglycerate [RHEA:15901]
  Evidence for the pathway: by sequence model
Step 3 of 5: 2,3-bisphosphoglycerate-independent phosphoglycerate mutase, gene gpmI (GSU3207), UniProt Q747Q8, EC 5.4.2.12
  (2R)-2-phosphoglycerate = (2R)-3-phosphoglycerate [RHEA:15901]
  Cofactors: Mn(2+)
  Evidence for the pathway: by sequence model
Step 4 of 5: Enolase, gene eno (GSU2286), UniProt Q74AR6, EC 4.2.1.11
  (2R)-2-phosphoglycerate = phosphoenolpyruvate + H2O [RHEA:10164]
  Cofactors: Mg(2+)
  Location: Cytoplasm. Secreted. Cell surface
  Function: Catalyzes the reversible conversion of 2-phosphoglycerate (2-PG) into phosphoenolpyruvate (PEP). It is essential for the degradation of carbohydrates via glycolysis.
  Evidence for the pathway: by sequence model
